Pla2g2c, phospholipase A2, group IIC (Mus musculus)

Lipid-related gene in the LIPID MAPS Proteome Database (LMP000989). Gene ID 18781. UniProt P48076.

Synonyms: -
Map Location: 4 D3 4 70.54 cM
Catalytic Activity: Phosphatidylcholine + H(2)O = 1- acylglycerophosphocholine + a carboxylate.
Cofactor: Note=Binds 1 calcium ion per subunit. ;
Similarity: Belongs to the phospholipase A2 family.
Subcellular Location: Secreted .
GO function: calcium-dependent phospholipase A2 activity (IEA); calcium ion binding (IEA); phospholipase A2 activity (ISO)
GO process: phospholipid catabolic process (ISO)
GO component: extracellular region (IEA)
Domains: Phospholipase A2; Phospholipase A2 domain; Phospholipase A2, active site